Pathway figure: Pathways Activated during Human Asthma Exacerbation as Revealed by Gene Expression Patterns in Blood
Paper: Pathways Activated during Human Asthma Exacerbation as Revealed by Gene Expression Patterns in Blood. Unnur S. Bjornsdottir, et al. PLoS One. 2011;6(7):e21902. PMC3136489, F11
Possible Homo sapiens genes, matched automatically to the figure's text: BAAT, CD28, TEC, FYN, ZAP70, SHB, LCK, GRB2, ITK, SLA, LAT, GRP, ELK1
Possible Mus musculus genes, matched automatically to the figure's text: Baat, Cd28, Tec, Fyn, Zap70, Shb, Lck, Grb2, Itk, Sla, Lat, ras, Grp, Ve, Elk1

Caption: Shown in red are T-cell receptor signaling pathway components that are up-regulated in Subgroup Y exacerbations.
